Kinetic measurements of one enzymatic reaction
Bacillus thermoproteolyticus: thermolysin (EC 3.4.24.27), npr (P00800). Source: Thermolysin: kinetic study with oligopeptides (PMID 4993757).
  - forward direction; rate law Michaelis-Menten; pH 7, 40 °C; Km(Benzyloxycarbonyl-Gly-Tyr-NH2) 0.0147 M, concentration(Benzyloxycarbonyl-Gly-Tyr-NH2) 0.018 M, kcat/Km(Benzyloxycarbonyl-Gly-Tyr-NH2) 110 M^-1 s^-1, kcat 1.6 s^-1, concentration(unknown compound) 0.0004 mg/ml

Reaction: H2O + Benzyloxycarbonyl-Gly-Tyr-NH2 <-> Benzyloxycarbonyl-Gly + Tyrosinamide (SABIO-RK)
MetaNetX Reaction: MNXR132404